MNXR132010: reaction in the MetaNetX namespace

Reaction: Apaf-1 + Caspase-9 cleaved = Apaf-1-Caspase-9 cleaved complex
Not balanced or not checked.
Compounds:
- Apaf-1 (MNXM162929; sabiorkM:28788)
- Caspase-9 cleaved (MNXM162941; sabiorkM:28795)
- Apaf-1-Caspase-9 cleaved complex (MNXM162930; sabiorkM:28796)

The same reaction in each source database:
- SABIO-RK 13395: Apaf-1 + Caspase-9 cleaved = Apaf-1-Caspase-9 cleaved complex
